MNXR156712: Exchange of AspAlaArg

Reaction: Asparaginyl-Alanyl-Arginine [side 1] = Asparaginyl-Alanyl-Arginine [side 2]
Mass and charge balanced. Transport between compartments.

The same reaction in each source database:
- BiGG EX_aspalaarg_e (Exchange of AspAlaArg): Asparaginyl-Alanyl-Arginine [model boundary] = Asparaginyl-Alanyl-Arginine [extracellular]
